Reaction catalysed:
- a sn-glycero-3-phosphodiester + H2O = an alcohol + sn-glycerol 3-phosphate + H(+)
Rhea reactions: a sn-glycero-3-phosphodiester + H2O = an alcohol + sn-glycerol 3-phosphate + H(+) (RHEA:12969); sn-glycero-3-phospho-L-serine + H2O = sn-glycerol 3-phosphate + L-serine + H(+) (RHEA:29875); sn-glycero-3-phospho-(1'-rac-glycerol) + H2O = sn-glycerol 3-phosphate + glycerol + H(+) (RHEA:29907)
Cofactors recorded on its proteins: Ca(2+) (8), Fe(2+) (4), Mg(2+) (3), Co(2+) (3), Mn(2+) (3), Ni(2+) (1), a divalent metal cation (1), Zn(2+) (1), Cd(2+) (1)

Swiss-Prot proteins (28 in 13 organisms):
- Arabidopsis thaliana (Mouse-ear cress): GDPD1 (Q9SGA2), GDPD2 (Q9FLM1), GDPD3 (Q680A6), GDPD4 (F4I8H8), GDPD5 (Q9C907), GDPD6 (Q9SD81), GDPDL1 (Q7Y208), GDPDL3 (Q9SZ11), GDPDL4 (Q9FJ62), GDPDL5 (F4JEQ1), GDPDL6 (Q9FGT9), GDPDL7 (Q9LVN0), LRK10L-2.6 (D7SFH9)
- Arcobacter nitrofigilis (strain ATCC 33309 / DSM 7299 / CCUG 15893 / LMG 7604 / NCTC 12251 / CI) (Campylobacter nitrofigilis): gpdQ (D5V0N9)
- Bacillus altitudinis: bagdpd (A0A8F4N283)
- Bacillus subtilis (strain 168): glpQ (P37965), yhdW (O07592)
- Caldanaerobacter subterraneus subsp. tengcongensis (strain DSM 15242 / JCM 11007 / NBRC 100824 / MB4) (Thermoanaerobacter tengcongensis): UgpQ (Q8RB32)
- Enterobacter lignolyticus (strain SCF1): gpdQ (E3GCF1)
- Escherichia coli (strain K12): glpQ (P09394), ugpQ (P10908)
- Haemophilus influenzae (strain ATCC 51907 / DSM 11121 / KW20 / Rd): glpQ (Q06282)
- Klebsiella aerogenes (Enterobacter aerogenes): gpdQ (Q6XBH1)
- Mycobacterium tuberculosis (strain ATCC 25618 / H37Rv): glpQ1 (P9WMU3), glpQ2 (O07244)
- Mycobacterium tuberculosis (strain CDC 1551 / Oshkosh): glpQ1 (P9WMU2)
- Streptomyces avermitilis (strain ATCC 31267 / DSM 46492 / JCM 5070 / NBRC 14893 / NCIMB 12804 / NRRL 8165 / MA-4680): gpdQ (Q93GX3)
- Treponema pallidum (strain DSM 117211 / Nichols): glpQ (O30405)

This is EC 3.1.4.46, glycerophosphodiester phosphodiesterase.
Other names: glycerophosphoryl diester phosphodiesterase
Class: Hydrolases (EC 3.-.-.-) > Acting on ester bonds (EC 3.1.-.-) > Phosphoric diester hydrolases (EC 3.1.4.-)
Comments:
- Broad specificity for glycerophosphodiesters; glycerophosphocholine, glycerophosphoethanolamine, glycerophosphoglycerol and bis(glycerophospho)-glycerol are hydrolyzed.
